Pathway figure: Perspective on Nrf2 Signaling Pathway for Neuroinflammation: A Potential Therapeutic Target in Alzheimer's and Parkinson's Diseases
Paper: A Perspective on Nrf2 Signaling Pathway for Neuroinflammation: A Potential Therapeutic Target in Alzheimer's and Parkinson's Diseases. Sarmistha Saha, et al. Front Cell Neurosci. 2021;15:787258. PMC8813964, F2
Candidate Mus musculus genes, from OCR of the figure and alias matching: Keap1, 106821731, Bace1

Caption: The regulatory mechanism of Nrf2 in AD. Under oxidative stress (electrophiles or ROS conditions) Nrf2 is released from Keap1-Cul3-RBX1 complex for translocation into the nucleus followed by its heterodimerization with sMaf which leads to its binding with the antioxidant response elements (AREs), and transcription of ARE-driven genes. Nrf2 activation may increase the levels of p62 which is responsible for the autophagic process and inhibit the BACE1 that generate amyloid-β peptides in the neurons. Moreover, Nrf2 counteracts neurofibrillary, tau proteins tangle and amyloid-β plaques.
